Target: ARG1
Organism: Homo sapiens
Identifier: P05089
Protein name: Arginase-1

Regulation collected from pathway and interaction resources:
STAT6 (Signal transducer and activator of transcription 6) activates ARG1 [SPIKE, Wang; PMID 17312100]
Signalling regulators without a cited paper, each inhibits ARG1: ARHGAP45 [Wang]
Signalling regulators without a cited paper, each activates ARG1: ATF2, CEBPB, JUN, LBP, SPI1 [Wang]
AR (Androgen receptor) induces transcription of ARG1 [SIGNOR, TRRUST, DoRothEA confidence D; PMID 20711410]
HIF1A (Hypoxia-inducible factor 1-alpha) regulates transcription of ARG1 [HTRIdb; PMID 19828020]
STAT3 (Signal transducer and activator of transcription 3) induces transcription of ARG1 [ExTRI, NTNU.Curated; PMID 23454751]
Binding partners, no direction known: FLOT1 [HPRD, InnateDB, SPIKE; PMID 17113085]

Intercellular roles and location: extracellular, intracellular, receptor